Chat, choline acetyltransferase (Mus musculus)

Lipid-related gene in the LIPID MAPS Proteome Database (LMP006016). Gene ID 12647. UniProt Q8BQV2.

Synonyms: B230380D24Rik
Map Location: 14 B 14 19.4 cM
Similarity: Belongs to the carnitine/choline acetyltransferase family.
GO function: choline O-acetyltransferase activity (IMP)
GO process: adult walking behavior (IMP); dendrite development (IMP); establishment of synaptic specificity at neuromuscular junction (IMP); metabolic process (IMP); muscle organ development (IMP); neuromuscular synaptic transmission (IMP); neuron differentiation (IMP); rhythmic behavior (IMP); rhythmic excitation (IMP); synaptic transmission (IMP)
GO component: axon (IDA); cytoplasm (IDA); mitochondrion (IDA); neuron projection (IDA); neuronal cell body (IDA)
Domains: Acyltransferase ChoActase/COT/CPT